# Vancomycin resistance Action Pathway (VanD operon) (PW292444)

Organism: Enterococcus faecium
Category: Drug Action

## Description
The VanD-type vancomycin resistance pathway enables enterococcal bacteria to resist the action of the glycopeptide antibiotic vancomycin. This pathway involves a series of genes organized in an the VanD operon, which encodes enzymes and regulatory proteins that alter the bacterial cell wall, making it resistant to vancomycin. The operon is made up of 5 genes which can be divided into regulatory (vanR and vanS), resistance (vanH, vanD and vanX) and accessory (vanY). The vanR gene is a response regulator that is part of a two-component regulatory system and activates transcription once phosphorylated by histidine kinase that is encoded by vanS, after detecting vancomycin. vanD gene encodes a D-Ala-D-Lac ligase, synthesizing the D-Ala-D-Lac (D-alanine-D-lactate) dipeptide, replacing the typical D-Ala-D-Ala in the peptidoglycan precursor, which has reduced affinity for vancomycin and is added to UDP-MurNAc-tripeptide. vanX encodes a D,D-dipeptidase that hydrolyzes D-Ala-D-Ala dipeptides, ensuring that only D-Ala-D-Lac is available for incorporation into the peptidoglycan, and subsequent peptidoglycan formation even in the presence of vancomycin. The vanH gene encodes an e D-lactate dehydrogenase, which converts pyruvate to D-lactate, a precursor for the altered peptidoglycan precursor (to counteract the effects of vancomycin, which targets the peptidoglycan by binding to D-alanine-D-alanine terminus of the peptide chains, inhibiting cell wall synthesis). Lastly, the accessory gene vanY, encodes a D,D-carboxypeptidase that, ensures that only D-Ala-D-Lac is used in cell wall synthesis by eliminating the terminal D-alanine residue from peptidoglycan precursors

## Proteins
DNA-directed RNA polymerase subunit beta; DNA-directed RNA polymerase subunit beta'; DNA-directed RNA polymerase subunit alpha; DNA-directed RNA polymerase subunit omega; D-alanine--D-alanine ligase; D-alanyl-D-alanine dipeptidase; RpoA

## Genes in the diagram
vanR, vanS, vanY, vanH, vanD, vanX

## Compounds and other labels in the diagram
D-Alanyl-D-alanine; Phosphate; Promoter; Protein